TDA4 (SGD:S000003877)
Organism: Saccharomyces cerevisiae S288C
Type: Gene Ontology causal activity model

Annotated activities:
- TDA4 has no recorded biological process [no data found: GO_REF:0000015]
- TDA4 has no recorded molecular function [no data found: GO_REF:0000015]
Other statements:
- TDA4 (located in endoplasmic reticulum) [high throughput direct assay: PMID 26928762]